MNXR187232: acyl-CoA (8-3)-desaturase

Reaction: (8Z,11Z,14Z)-eicosatrienoyl-CoA + 2 FERROCYTOCHROME-B5 + O2 = (5Z,8Z,11Z,14Z)-eicosatetraenoyl-CoA + 2 FERRICYTOCHROME-B5 + 2 H2O
Not balanced or not checked.
Compounds:
- (8Z,11Z,14Z)-eicosatrienoyl-CoA (MNXM1104037; chebi:74264), C41H64N7O17P3S, charge -4, SMILES CCCCC/C=C\C/C=C\C/C=C\CCCCCCC(=O)SCCNC(=O)CCNC(=O)[C@H](O)C(C)(C)COP(=O)([O-])OP(=O)([O-])OC[C@H]1O[C@@H](N2C=NC3=C2N=CN=C3N)[C@H](O)[C@@H]1OP(=O)([O-])[O-]
- FERROCYTOCHROME-B5 (MNXM726613; seedM:cpd27031), C34H30FeN4O4*, charge -2, SMILES [*][Fe-2]123N4C5=CC6=C(C=C)C(C)=C(C=C7C(C)=C(CCC(=O)[O-])C(=[N+]71)[CH+]C1=C(CCC(=O)[O-])C(C)=C(C=C4C(C=C)=C5C)N12)N63
- O2 (MNXM735438; chebi:15379), O2, charge 0, SMILES O=O
- (5Z,8Z,11Z,14Z)-eicosatetraenoyl-CoA (MNXM1104493; chebi:57368), C41H62N7O17P3S, charge -4, SMILES CCCCC/C=C\C/C=C\C/C=C\C/C=C\CCCC(=O)SCCNC(=O)CCNC(=O)[C@H](O)C(C)(C)COP(=O)([O-])OP(=O)([O-])OC[C@H]1O[C@@H](N2C=NC3=C2N=CN=C3N)[C@H](O)[C@@H]1OP(=O)([O-])[O-]
- FERRICYTOCHROME-B5 (MNXM726595; seedM:cpd27029), C34H30FeN4O4*, charge -1, SMILES [*][Fe-]123N4C5=CC6=C(C=C)C(C)=C(C=C7C(C)=C(CCC(=O)[O-])C(=[N+]71)[CH+]C1=C(CCC(=O)[O-])C(C)=C(C=C4C(C=C)=C5C)N12)N63
- H2O (WATER; mnx:WATER), H2O, charge 0, SMILES [H]O[H]
EC numbers: 1.14.19.44 (acyl-CoA (8-3)-desaturase)

The same reaction in each source database:
- ModelSEED rxn47041: O2 + 2 H+ + 8,11,14-Icosatrienoyl-CoA + 2 FERROCYTOCHROME-B5 = 2 H2O + Arachidonyl-CoA + 2 FERRICYTOCHROME-B5
